Causal activity model. Organism: Mus musculus.

1. activity of Cylc1 [mutant phenotype: PMID 38573307]
   occurs in: sperm [PMID 38573307]
   is causally upstream of or within cell morphogenesis [mutant phenotype: PMID 38573307]
2. activity of Cylc1 [mutant phenotype: PMID 38573307]
   is causally upstream of or within acrosome assembly [mutant phenotype: PMID 38573307]
3. activity of Cylc1 [mutant phenotype: PMID 38573307]
   is causally upstream of or within single fertilization [mutant phenotype: PMID 38573307]
4. activity of Cylc1 [direct assay: PMID 38573307]
   occurs in: perinuclear theca [PMID 38573307]
5. activity of Cylc1 [direct assay: PMID 38573307]
   occurs in: acrosomal membrane [PMID 38573307]
6. activity of Cylc1 [direct assay: PMID 38573307]
   occurs in: acrosomal vesicle [PMID 38573307]
7. protein homodimerization activity, enabled by Cylc1 [direct assay: PMID 38573307]
8. protein binding, enabled by Cylc1 [physical interaction: PMID 38573307]
9. protein binding, enabled by Actl7a [physical interaction: PMID 38573307]
10. protein binding, enabled by Spaca1 [physical interaction: PMID 38573307]
11. protein binding, enabled by Fam209 [physical interaction: PMID 38573307]

Gene products: Actl7a, Cylc1, Fam209, Spaca1

Model: Cylc1, Fam209, Spaca1 mouse PMID:38573307